3'-phosphoadenosine 5'-phosphosulfate biosynthetic process (Dmel)
Organism: Drosophila melanogaster
Type: Gene Ontology causal activity model
Gene products: Papss, Papst2, Prestin, sll

Activities:
1. sulfate adenylyltransferase (ATP) activity, enabled by Papss [sequence similarity: GO_REF:0000024]
   sulfate + ATP(4-) => 5'-adenylyl sulfate(2-) [FB:FBrf0255270, GO_REF:0000024]
   occurs in: cytosol [GO_REF:0000024]
   part of: 3'-phosphoadenosine 5'-phosphosulfate biosynthetic process [GO_REF:0000024]
2. adenylylsulfate kinase activity, enabled by Papss [sequence similarity: GO_REF:0000024]
   5'-adenylyl sulfate(2-) => 3'-phosphonato-5'-adenylyl sulfate(4-)
   occurs in: cytosol [GO_REF:0000024]
   part of: 3'-phosphoadenosine 5'-phosphosulfate biosynthetic process [GO_REF:0000024]
3. 3'-phosphoadenosine 5'-phosphosulfate transmembrane transporter activity, enabled by Papst2 [direct assay: PMID 16873373]
   3'-phosphonato-5'-adenylyl sulfate(4-) => 3'-phosphonato-5'-adenylyl sulfate(4-) [FB:FBrf0160752, FB:FBrf0193270, PMID 12853478, PMID 16873373]
   occurs in: Golgi apparatus [PMID 16873373]
   part of: 3'-phosphoadenosine 5'-phosphosulfate transport [PMID 16873373]
4. 3'-phosphoadenosine 5'-phosphosulfate transmembrane transporter activity, enabled by sll [direct assay: PMID 12853478]
   3'-phosphonato-5'-adenylyl sulfate(4-) => 3'-phosphonato-5'-adenylyl sulfate(4-) [FB:FBrf0160752, PMID 12853478]
   occurs in: Golgi apparatus [PMID 12853478]
   part of: 3'-phosphoadenosine 5'-phosphosulfate transport [PMID 12853478]
5. sulfate transmembrane transporter activity, enabled by Prestin [direct assay: PMID 22321763]
   sulfate => sulfate [FB:FBrf0217982, PMID 22321763]
   occurs in: plasma membrane [GO_REF:0000024]
   part of: sulfate transmembrane transport [PMID 22321763]